Organism: Salmonella paratyphi B (strain ATCC BAA-1250 / SPB7)

Sub-pathway: CTP from cytidine
Step 1 of 3: Uridine kinase, gene udk (SPAB_00905), UniProt A9N7M0, EC 2.7.1.48
  uridine + ATP = UMP + ADP + H(+) [RHEA:16825]
  cytidine + ATP = CMP + ADP + H(+) [RHEA:24674]
  Location: Cytoplasm
  Evidence for the pathway: by sequence model

Pathway: CTP biosynthesis via salvage pathway (pyrimidine metabolism) in Salmonella paratyphi B (strain ATCC BAA-1250 / SPB7).
